Pathway: archaeosine-tRNA biosynthesis
Organism: Halobacterium salinarum (strain ATCC 700922 / JCM 11081 / NRC-1) (Halobacterium halobium)

Class: tRNA modification

Member: tRNA-guanine(15) transglycosylase, gene tgtA (VNG_1959G), UniProt Q9HNT1, EC 2.4.2.48
  guanosine(15) in tRNA + 7-cyano-7-carbaguanine = 7-cyano-7-carbaguanosine(15) in tRNA + guanine [RHEA:43164]
  Cofactors: Zn(2+)
  Function: Exchanges the guanine residue with 7-cyano-7-deazaguanine (preQ0) at position 15 in the dihydrouridine loop (D-loop) of archaeal tRNAs.
  Evidence for the pathway: by sequence model
